STM_v1_0: Exchange
Organism: Salmonella enterica subsp. enterica serovar Typhimurium str. LT2
1 reaction.

1. 4 Aminobenzoate mitochondrial transport via diffusion
   4-Aminobenzoate [cytosol] <=> 4-Aminobenzoate [extracellular space]
   MetaNetX MNXR94995